Trifluridine Action Pathway (SMP0125899, PW127471)

Organism: Homo sapiens
Category: Metabolite Pathway / Drug Action

Description:
Trifluridine is a fluorinated pyrimidine nucleoside that is structurally related to idoxuridine and an active antiviral agent in ophthalmic solutions that is mainly used in the treatment of primary keratoxonjunctivitis and recurrent epithelial keratitis due to herpes simplex virus. It displays effective antiviral activity against Herpes simplex virus type 1 and 2. The mechanism of action of trifluridine as an antiviral agent has not been fully elucidated, but appears to involve the inhibition of viral replication. Trifluridine gets incorporated into viral DNA during replication in replacement of thymidine, which leads to the formation of defective proteins and an increased mutation rate. Less Viral DNA is transported into the nucleus, therefore, less viral DNA is integrated into the host DNA. Less viral proteins produced, fewer viruses can form. Trifluridine also mediates antineoplastic activities via this mechanism; following uptake into cancer cells, trifluridine is rapidly phosphorylated by thymidine kinase to its active monophosphate form. It is further phosphorylated into trifluridine triphosphate, which is readily incorporated into the DNA of tumour cells in place of thymidine bases to perturb DNA function, DNA synthesis, and tumour cell proliferation.

Proteins:
Nucleoside diphosphate kinase A (NME1, P15531); Thymidine kinase

Genes in the diagram:
CDR20291_0805

Compounds and other labels in the diagram:
Magnesium; Phosphate; Pyrophosphate; Trifluridine; Triphosphate

References:
PMID 6284470, PMID 27568360, PMID 29568368, PMID 110152, PMID 19886911, PMID 19816940, PMID 18600528, PMID 4719131, PMID 16010590, PMID 6436227, PMID 14719072, PMID 18798063, PMID 16902987, PMID 29126136, PMID 2509941, PMID 1851158, PMID 7916650